EC 1.1.99.26: 3-hydroxycyclohexanone dehydrogenase (BRENDA)
Reaction: 3-Hydroxycyclohexanone + acceptor = Cyclohexane-1,3-dione + reduced acceptor
Class: Oxidoreductases > Acting on the CH-OH group of donors > With unknown physiological acceptors
Synonyms: dehydrogenase, 3-hydroxycyclohexanone

Protein in Pseudomonas sp.: enzyme is induced by growth on cyclohexanone under anaerobic conditions [Dangel 1989]
Substrates and products in Pseudomonas sp.: 3-hydroxycyclohexanone + acceptor -> 1,3-cyclohexanedione + reduced acceptor (methylene blue or 2,6-dichlorophenolindophenol can function as electron acceptor in vitro) [Dangel 1989]
Specific activity in Pseudomonas sp.: 0.27 µmol/min/mg (2-cyclohexenone hydratase and 3-hydroxycyclohexanone dehydrogenase activity in cell extracts) [Dangel 1989]
pH optimum in Pseudomonas sp.: 7.8 (assay at) [Dangel 1989]
Temperature optimum in Pseudomonas sp.: 30 °C (assay at) [Dangel 1989]
Storage in Pseudomonas sp.: -20°C, cell extract stable for several days [Dangel 1989]

References:
[Dangel 1989] Dangel, W.; Tschech, A.; Fuchs, G. Enzyme reactions involved in anaerobic cyclohexanol metabolism by a denitrifying Pseudomonas species (1989), Arch. Microbiol., 152, 273-279.